L-glutamate biosynthesis IV

Organisms with evidence: Lupinus angustifolius, Saccharomyces cerevisiae
Source: MetaCyc

Identifier: GLUGLNSYN-PWY
Synonyms: L-glutamate biosynthesis from L-glutamine
Pathway class: L-glutamate Biosynthesis
Part of: ammonia assimilation cycle I
Linked pathways: L-glutamine -> L-glutamine biosynthesis I
Expected taxonomic range: Viridiplantae; Fungi
References: PMID 9287019, 2570348, 8923741, 2989290, 9657994

Summary:
Yeast cells contain 3 pathways for the synthesis of glutamate. Two pathways are mediated by two isoforms of glutamate dehydrogenase, encoded by GDH1 and GDH3 [PMID 2989290][PMID 9287019]. The third pathway is driven by the combined activities of glutamine synthetase and glutamate synthase, encoded by GLN1 and GLT1, respectively [PMID 2570348][PMID 8923741]. Gln1p catalyzes amination of glutamate to form glutamine; Glt1p then transfers the amide group of glutamine to 2-oxoglutarate, generating two molecules of glutamate. Glutamate synthase, also referred to as GOGAT, is a trimer of three Glt1p subunits. Expression of the GLT1 gene is modulated by glutamate-mediated repression and by Gln3p/Gcn4p-mediated activation, depending upon the availability of nitrogen and glutamate in the medium. In amino acid starvation conditions, GLT1 expression is activated to a moderate degree by Gcn4p [PMID 9657994].

Reaction steps:
1. L-glutamine + 2-oxoglutarate + NADH + H+ => 2 L-glutamate + NAD+ (EC 1.4.1.14; GLUTAMATE-SYNTHASE-NADH-RXN)
   enzyme: glutamate synthase [Saccharomyces cerevisiae], encoded by GLT1 (YDL171C)
   enzyme: glutamate synthase (NADH-dependent), gene not recorded; cofactors: a flavin; inhibited by L-aspartate (competitive), L-asparagine (competitive), oxaloacetate (competitive), L-glutamate (competitive), NAD+ (competitive)

Genes (1): GLT1
